Kcnh2: innate immunity interactions
Curated in InnateDB. Organism: Mus musculus.

Kcnh2 interacts with Gabra2 (physical association; Gabra2 dna). chromatin immunoprecipitation assay, hippocampus, PMID 25708312
Kcnh2 interacts with Gabra4 (physical association; Gabra4 dna). chromatin immunoprecipitation assay, hippocampus, PMID 25708312
Kcnh2 interacts with Gabrq (physical association; Gabrq dna). chromatin immunoprecipitation assay, hippocampus, PMID 25708312